Left side:
- 11-deoxycortisol: CHEBI:28324; formula C21H30O4, charge 0; SMILES C[C@]12CCC(=O)C=C1CC[C@@H]1[C@@H]2CC[C@@]2(C)[C@H]1CC[C@]2(O)C(=O)CO
- O2 [dioxygen]: CHEBI:15379; formula O2, charge 0; SMILES O=O
- 2 x reduced [adrenodoxin]: GENERIC:9998; reactive part [2Fe-2S](1+) (CHEBI:33738)
- 2 x H(+) [hydron]: CHEBI:15378; formula H, charge 1; SMILES [H+]
Right side:
- 18-hydroxy-11-deoxycortisol: CHEBI:195179; formula C21H30O5, charge 0; SMILES C[C@]12CCC(=O)C=C1CC[C@H]1[C@@H]3CC[C@](O)(C(=O)CO)[C@@]3(CO)CC[C@@H]12
- H2O [water]: CHEBI:15377; formula H2O, charge 0; SMILES O
- 2 x oxidized [adrenodoxin]: GENERIC:9999; reactive part [2Fe-2S](2+) (CHEBI:33737)
Reaction SMILES (left to right): [H][C@@]12CCC3=CC(=O)CC[C@]3(C)[C@@]1([H])CC[C@@]1(C)[C@@]2([H])CC[C@]1(O)C(=O)CO.S1[Fe]S[Fe+]1.S1[Fe]S[Fe+]1.O=O.[H+].[H+]>>[H][C@@]12CCC3=CC(=O)CC[C@]3(C)[C@@]1([H])CC[C@@]1(CO)[C@@]2([H])CC[C@]1(O)C(=O)CO.S1[Fe+]S[Fe+]1.S1[Fe+]S[Fe+]1.[H]O[H]
Status: approved, chemically balanced.

Enzymes curated in Swiss-Prot (4 proteins, 4 organisms):
- Rattus norvegicus (Rat): Cyp11b1, Cytochrome P450 11B1, mitochondrial (P15393; physiological direction left-to-right; experimental; PMID:1562515)
- Cavia porcellus (Guinea pig): CYP11B1, Cytochrome P450 11B1, mitochondrial (Q64408; physiological direction left-to-right; by similarity)
- Mesocricetus auratus (Golden hamster): CYP11B1, Cytochrome P450 11B1, mitochondrial (P97720; physiological direction left-to-right; by similarity)
- Papio hamadryas ursinus (Chacma baboon): CYP11B1, Cytochrome P450 11B1, mitochondrial (Q29527; physiological direction left-to-right; by similarity)

Literature: PMID:1562515

These participants make up RHEA:76163: 11-deoxycortisol + 2 reduced [adrenodoxin] + O2 + 2 H(+) = 18-hydroxy-11-deoxycortisol + 2 oxidized [adrenodoxin] + H2O
